# enrupatinib
Type: synthetic organic

Targets:
- colony stimulating factor 1 receptor [CSF1R] (inhibitor, inhibition; pIC50 7.0; human)
- KIT proto-oncogene, receptor tyrosine kinase [KIT] (inhibitor, inhibition; pIC50 7.0; human)